# CNTN2
Organism: Homo sapiens
Protein name: Contactin-2

Receptors in cell-cell communication lists:
- CNTN1 (Contactin-1): listed by Baccin 2019 (via LIANA), CellTalkDB, ConnectomeDB2025, EMBRACE (via LIANA), LIANA consensus, LRdb, NicheNet v1, NicheNet v2, OmniPath ligrecextra, Ramilowski 2015, connectomeDB2020, iTALK; secreted ligand; inferred from the human pair; literature supported; predicted; PMID 12139915
- NRCAM (Neuronal cell adhesion molecule): listed by CellTalkDB, Cellinker (via LIANA), ConnectomeDB2025, EMBRACE (via LIANA), LIANA consensus, LRdb, NicheNet v1, NicheNet v2, OmniPath ligrecextra, Ramilowski 2015, connectomeDB2020, iTALK; secreted ligand; inferred from the human pair; literature supported; predicted; PMID 12139915, 1720120, 8641271
- CNTNAP2 (Contactin-associated protein-like 2): listed by Baccin 2019 (via LIANA), CellTalkDB, ConnectomeDB2025, EMBRACE (via LIANA), LRdb, NicheNet v1, NicheNet v2, OmniPath ligrecextra, Ramilowski 2015, connectomeDB2020, iTALK; secreted ligand; literature supported; PMID 12975355, 27621318, 28533267
- NRP1 (Neuropilin-1): listed by CellTalkDB, ConnectomeDB2025, EMBRACE (via LIANA), LIANA consensus, LRdb, NicheNet v2, OmniPath ligrecextra, Ramilowski 2015, iTALK; inferred from the human pair; putative; PMID 22836270
- L1CAM (Neural cell adhesion molecule L1): listed by CellChatDB (via LIANA), CellChatDB v2, NicheNet v1, NicheNet v2, OmniPath ligrecextra; CNTN signalling; cell-cell contact; KEGG: hsa04514; PMID 12139915, 9837910
- CNTN2 (Contactin-2): listed by CellChatDB v2, ConnectomeDB2025, NicheNet v1, NicheNet v2; CNTN signalling; cell-cell contact; KEGG: hsa04514; PMID 12139915
- CNTN2+CNTNAP2: listed by CellChatDB (via LIANA), CellChatDB v2, Cellinker (via LIANA), OmniPath ligrecextra; CNTN signalling; cell-cell contact; KEGG: hsa04514; PMID 12975355
- KREMEN1 (Kremen protein 1): listed by Cellinker (via LIANA), NicheNet v2
- NCAM1 (Neural cell adhesion molecule 1): listed by ConnectomeDB2025, NicheNet v1; predicted; PMID 12139915
- EGFR (Epidermal growth factor receptor): listed by NicheNet v1; predicted